OLA1: pathway-derived functional interactions
Reactome functional interaction network. Organism: Homo sapiens.

- OLA1 is acted on by [expression control] RAD21.